3,5-dimethoxytoluene biosynthesis

Organisms with evidence: Rosa chinensis, Rosa hybrid cultivar
Source: PlantCyc 17.0

Identifier: PWY-7076
Pathway class: Aromatic Compound Biosynthesis; Aroma Compound Biosynthesis
Expected taxonomic range: Spermatophyta
References: PMID 12123815, 16233496, 12177504, 16361520, 18413608

Summary:
Research in floral scent has been intensified over the last few decades indicating its importance for biological (pollination, defense), economical (perfume) and breeding (ornamental plants) purposes. Currently, 1719 volatile compounds involved in emitting floral scent comprising 991 species from 90 families and 38 orders have been listed. Amongst them roses with more than 25.000 cultivars make up an important part and research on scent, color and durability has shed some light on the biosynthesis of the main scents found in roses [PMID 12123815] [PMID 16233496] [PMID 12177504]. Modern roses have been derived from European and Chinese roses, all of them being different in the chemical compounds they emit as scent. Chinese roses produce aromatic compounds such as 3,5-dimethoxytoluene (DMT) (this pathway) and 1,3,5-trimethoxybenzene (TMB) (see 1,3,5-trimethoxybenzene biosynthesis) whereas European roses predominantly emit 2-phenylethanol (see phenylethanol biosynthesis) and monoterpenes. In modern roses as a result of a long and intensive history of breeding, both 1,3,5-trimethoxybenzene and 3,5-dimethoxytoluene occur emanating the typical "tea aroma' scent [PMID 16361520] [PMID 18413608]. A number of O-methyltransferases have been identified which catalyze in vitro the two steps of the DMT pathway. It has been demonstrated that in dependence of the availability of substrates the orcinol O-methyltransferases (OOMT's) carry out steps in both DMT- and 1,3,5-trimethoxybenzene biosynthesis which underlines their enzymatic multifunctionality. Based upon the different catalytic properties of OOMT1 and OOMT2 from Rose x hybrid [PMID 12177504] the sequential methylation of orcinol to 3,5-dimethoxytoluene could be demonstrated. Interestingly, only a single amino acid polymorphism in the phenolic substrate binding site seems to be responsible for the different catalytic efficiency of OMT1 and OMT2 towards their preferred substrates [PMID 18413608]. Other orcinol O-methyltransferases were involved in the formation of 3-methoxy-5-hydroxytoluene (this pathway) as well as in the formation of 3,5-dimethoxyphenol (see 1,3,5-trimethoxybenzene biosynthesis) [PMID 12123815] indicating their possible involvement in both pathways.

Reaction steps:
1. S-adenosyl-L-methionine + orcinol => H+ + 3-methoxy-5-hydroxytoluene + S-adenosyl-L-homocysteine (EC 2.1.1.6; RXN-9017)
   enzyme: orcinol O-methyltransferase [Rosa hybrid cultivar], encoded by OMT1; evidence: PMID 12177504. Note: A cDNA clone was isolated from cell free extract of Rosa hybrid cultivar petals. The cDNA was recombinantly expressed in E.coli and biochemically characterized. The molecular weight of the protein was calculated to be 41.278 kDa. The native protein purified on gelfiltration as well as the recombinant OOMT1 protein were shown to methylate precursor molecules to 1,3,5-trimethoxybenzene and 3,5-dimethoxytoluene. OOMT1 particularly methylated orcinol, 3-methoxy-5-hydroxytoluene and 3,5-dihydroxyanisole. OOMT1 was highly expressed in flower organs during flower development but could not be detected in leaves. Gelfiltration of the native enzyme suggested that OOMT1 exists as homodimer.
   enzyme: orcinol O-methyltransferase [Rosa chinensis], encoded by oomt1; evidence: PMID 12123815, 16361520. Note: Using a Rosa chinensis petal EST database a cDNA was identified as probable O-methyltransferase and heterologously expressed in E. coli. The protein (oomt1) catalyzed the O-methylation of orcinol and 3,5-dihydroxyanisole to produce 3-methoxy-5-hydroxytoluene and 3,5-dimethoxyphenol, respectively. Both the cell free extract and the recombinant OOMT1 tested in vitro exhibited the highest activity towards orcinol. That indicates the involvement of the protein in both the 3,5-dimethoxytoluene (DMT) and the 1,3,5-trimethoxybenzene (TMB) pathways. The OOMT1 of Rosa chinensis was only expressed in the known organs of scent production, i.e. petals and anthers and more so in old than in young petals. More detailed investigation has been shown that the OOMT1 is specifically expressed in the adaxial epidermal cells of petals.
   enzyme: orcinol O-methyltransferase [Rosa hybrid cultivar], encoded by oomt3; evidence: PMID 12123815, 16361520. Note: A cDNA obtained from a petal EST database of Rosa x hybrid cv Lady Hillington was identified as probable O-methyltransferase and heterologously expressed in E. coli. The protein (oomt3) catalyzed the O-methylation of orcinol and 3,5-dihydroxyanisole to produce 3-methoxy-5-hydroxytoluene and 3,5-dimethoxyphenol, respectively. Both the cell free extract and the recombinant OOMT3 tested in vitro exhibited the highest activity towards orcinol. That indicates the involvement of the protein in both the 3,5-dimethoxytoluene (DMT) and the 1,3,5-trimethoxybenzene (TMB) pathways. The OOMT3 of Rosa x hybrida was only expressed in the known organs of scent production, i.e. petals and anthers and more so in old than in young petals. More detailed investigation has been shown that OOMT3 is specifically expressed in the adaxial epidermal cells of petals.
   enzyme: orcinol O-methyltransferase [Rosa hybrid cultivar], encoded by OMT2; evidence: PMID 12177504. Note: A cDNA clone was isolated from cell free extract of Rosa hybrid cultivar petals. The cDNA was recombinantly expressed in E.coli and biochemically characterized. The molecular weight of the protein was calculated to be 41.226 kDa. The native protein purified on gelfiltration as well as the recombinant OOMT1 protein were shown to methylate precursor molecules to 1,3,5-trimethoxybenzene and 3,5-dimethoxytoluene. OOMT1 particularly methylated 3-methoxy-5-hydroxytoluene, guaiacol, orcinol and 3,5-dihydroxyanisole. OOMT1 was highly expressed in flower organs during flower development but could not be detected in leaves. Gelfiltration of the native enzyme suggested that OOMT1 exists as homodimer.
2. S-adenosyl-L-methionine + 3-methoxy-5-hydroxytoluene => H+ + 3,5-dimethoxytoluene + S-adenosyl-L-homocysteine (EC 2.1.1; RXN-9018)
   enzyme: 3-methoxy-5-hydroxy O-methyltransferase [Rosa hybrid cultivar], encoded by OMT1; evidence: PMID 12177504. Note: A cDNA clone was isolated from cell free extract of Rosa hybrid cultivar petals. The cDNA was recombinantly expressed in E.coli and biochemically characterized. The molecular weight of the protein was calculated to be 41.278 kDa. The native protein purified on gelfiltration as well as the recombinant OOMT1 protein were shown to methylate precursor molecules to 1,3,5-trimethoxybenzene and 3,5-dimethoxytoluene. OOMT1 particularly methylated orcinol, 3-methoxy-5-hydroxytoluene and 3,5-dihydroxyanisole. OOMT1 was highly expressed in flower organs during flower development but could not be detected in leaves. Gelfiltration of the native enzyme suggested that OOMT1 exists as homodimer.
   enzyme: 3-methoxy-5-hydroxy O-methyltransferase [Rosa hybrid cultivar], encoded by OMT2; evidence: PMID 12177504. Note: A cDNA clone was isolated from cell free extract of Rosa hybrid cultivar petals. The cDNA was recombinantly expressed in E.coli and biochemically characterized. The molecular weight of the protein was calculated to be 41.226 kDa. The native protein purified on gelfiltration as well as the recombinant OOMT1 protein were shown to methylate precursor molecules to 1,3,5-trimethoxybenzene and 3,5-dimethoxytoluene. OOMT1 particularly methylated 3-methoxy-5-hydroxytoluene, guaiacol, orcinol and 3,5-dihydroxyanisole. OOMT1 was highly expressed in flower organs during flower development but could not be detected in leaves. Gelfiltration of the native enzyme suggested that OOMT1 exists as homodimer.

Genes (4): OMT1, oomt1, oomt3, OMT2
